MNXR149970: R07550

Reaction: 4-Hydroxymyxol = myxol
Not balanced or not checked.
Compounds:
- 4-Hydroxymyxol (MNXM6889; chebi:80187), C40H56O4, charge 0, SMILES CC1=C(/C=C/C(C)=C/C=C/C(C)=C/C=C/C=C(C)/C=C/C=C(C)/C=C/C=C(C)/C=C/[C@H](O)C(C)(C)O)C(C)(C)C[C@H](O)C1O
- myxol (MNXM736627; metacycM:CPD-11449), C40H56O3, charge 0, SMILES CC1=C(/C=C/C(C)=C/C=C/C(C)=C/C=C/C=C(C)/C=C/C=C(C)/C=C/C=C(C)/C=C/C(O)C(C)(C)O)C(C)(C)C[C@H](O)C1

The same reaction in each source database:
- ModelSEED rxn07381 (R07550): Myxol = 4-Hydroxymyxol
